Organism: Tropheryma whipplei (strain Twist) (Whipple's bacillus)

Sub-pathway: 5-amino-1-(5-phospho-D-ribosyl)imidazole from N(2)-formyl-N(1)-(5-phospho-D-ribosyl)glycinamide
Step 1 of 2: Phosphoribosylformylglycinamidine synthase subunit PurL, gene purL (TWT_794), UniProt Q83FE8, EC 6.3.5.3
  N(2)-formyl-N(1)-(5-phospho-beta-D-ribosyl)glycinamide + L-glutamine + ATP + H2O = 2-formamido-N(1)-(5-O-phospho-beta-D-ribosyl)acetamidine + L-glutamate + ADP + phosphate + H(+) [RHEA:17129]
  Location: Cytoplasm
  Function: Part of the phosphoribosylformylglycinamidine synthase complex involved in the purines biosynthetic pathway. Catalyzes the ATP-dependent conversion of formylglycinamide ribonucleotide (FGAR) and glutamine to yield formylglycinamidine ribonucleotide (FGAM) and glutamate. The FGAM synthase complex is composed of three subunits. PurQ produces an ammonia molecule by converting glutamine to glutamate. PurL transfers the ammonia molecule to FGAR to form FGAM in an ATP-dependent manner. PurS interacts with PurQ and PurL and is thought to assist in the transfer of the ammonia molecule from PurQ to PurL.
  Evidence for the pathway: by sequence model

Sub-pathway: 5-amino-1-(5-phospho-D-ribosyl)imidazole-4-carboxamide from 5-amino-1-(5-phospho-D-ribosyl)imidazole-4-carboxylate
Step 1 of 2: Phosphoribosylaminoimidazole-succinocarboxamide synthase, gene purC (TWT_109), UniProt Q83GX1, EC 6.3.2.6
  5-amino-1-(5-phospho-D-ribosyl)imidazole-4-carboxylate + L-aspartate + ATP = (2S)-2-[5-amino-1-(5-phospho-beta-D-ribosyl)imidazole-4-carboxamido]succinate + ADP + phosphate + 2 H(+) [RHEA:22628]
  Evidence for the pathway: by sequence model

Pathway: IMP biosynthesis via de novo pathway (purine metabolism) in Tropheryma whipplei (strain Twist) (Whipple's bacillus).
